Ortholog: marinolic acid---CoA ligase
KEGG ortholog K23875
Symbol: tmlU
EC: 6.2.1.60
